ANKRD24
Organism: Homo sapiens
Identifier: Q8TF21
Protein name: Ankyrin repeat domain-containing protein 24

Regulation collected from pathway and interaction resources:
1. Signalling regulators without a cited paper, each acts on ANKRD24: TRIM24 [PhosphoPoint]
2. Binding partners, no direction known: PACSIN1 [SPIKE; PMID 20936779]

Intercellular roles and location: intracellular, plasma membrane